SR9243
Ovis aries, Comparative Toxicogenomics Database, MeSH C000602007

Effects on cell and tissue processes:
- SR9243 inhibits the reaction [tributyltin results in increased lipid droplet formation], in Ovary, Theca Cells (PMID 38630605)
